Regulon: CsoR regulon
Species: Janibacter sp. HTCC2649
Database: RegPrecise 3
Biological process: Copper resistance
Effector: Copper ion, (Cu+)
Regulator family: CsoR
Regulator locus tag: JNB_12019
Regulog: CsoR - Micrococcineae
Regulator type: Transcription factor
Regulation mode: repressor
Size: 4 genes in 1 operons
Method: comparative genomics reconstruction; positions are relative to the first gene's start codon

Regulated operons:
- csoR-copP-JNB_12029-copA. Site: ATACCCAAGGGGGGTAT at -28 (score 5.8). Genes: csoR (JNB_12019): Copper resistance transcriptional regulator CsoR, CsoR family; copP (JNB_12024): Heavy metal transport/detoxification protein; JNB_12029: Putative secreted protein; copA (JNB_12034): Copper-translocating P-type ATPase (EC 3.6.3.4).
